Organism: Mus musculus
Source: iPTMnet
Note: the organism is that of the substrates

Substrates (phosphorylation sites) (4):
- Mtor (mechanistic target of rapamycin kinase): S2448 (UniProt); PMID 24187137
- Bad (BCL2-associated agonist of cell death): S136 (UniProt); PMID 10611223
- Irs1 (insulin receptor substrate 1): S632 (UniProt); PMID 16098829
- Eprs1 (glutamyl-prolyl-tRNA synthetase 1): S999 (UniProt); PMID 23071094

Enzyme: RPS6KB1
